Reaction: H2O + Hyaluronate <-> n Oligosaccharide (SABIO-RK)

Also curated for: Streptococcus pyogenes EC 4.2.2.1 hyaluronate lyase (PMID 16314578).